Pathway figure: Notch signalling and strategies for pharmacological targeting of this pathway
Paper: Top Notch Targeting Strategies in Cancer: A Detailed Overview of Recent Insights and Current Perspectives. Gillian Moore, et al. Cells. 2020 Jun;9(6):1503. PMC7349363, Figure 1
Possible Homo sapiens genes, matched automatically to the figure's text: ADAM10, ADAM17, DLL4, FURIN, HES1, HEY1

Caption: Notch signalling and strategies for pharmacological targeting of this pathway. Right Inset: Notch receptors consist of N-terminal EGF-like repeats, followed by three Lin12/Notch repeats (LNR) and the heterodimerisation (HD) domain, which together form the negative regulatory region (NRR). Next, there is a single transmembrane (TM) repeat, followed by an intracellular RBP-J-associated molecule (RAM), ankyrin repeats (ANK), a transcriptional TAD domain and a degradation PEST domain. Notch-activating mutations (labelled with the star) are commonly found in the HD and PEST domain. Main diagram: Immature Notch receptor is processed in the trans-Golgi network where a furin-like protease cleaves it at Site S1 within the HD domain, located between the LNR and the TM, creating the mature heterodimeric Notch receptor, sustained by NRR. Notch-specific ligands located on a neighbouring cell (e.g., Jagged-1/2 or Delta-like ligand (DLL-) 1/3/4) interact with the N-terminal of the mature Notch receptor, causing activation (i.e., release of its autoinhibited conformation). ADAM 10/17 matrix metalloproteinases cleave Notch at Site S2 located in TM (extracellular side). The remaining TM domain is cleaved by a gamma secretase at Site S3 (intracellular side). Notch intracellular domain (NICD) is released and translocates to the nucleus where it forms a complex with DNA-binding transcription factors RBP-J (CSL), mastermind-like (MAML) protein and other coactivator proteins and enzymes, and stimulates transcription of Notch target genes including the hairy/enhance of split 1 (HES) and Hes-related (HEY) families of transcription repressors, such as HES1 and HEY1. There are numerous strategies to pharmacologically target Notch signalling including Notch receptor monoclonal antibodies, ligand-targeted antibodies (e.g., DLL-4 antibodies), gamma secretase inhibitors (GSIs) and Notch transcription complex small-molecule inhibitors.
